BioModels MODEL1805080001: Hodgson2018 - TGFbeta signalling and inflammatory response

Compartments: Cell (size 1)

Species
- IL1: initial 100
- Jnk_P: initial 0
- Jnk: initial 100
- IL1R: initial 100
- IL1RR: initial 0
- IL1RR.int: symbol IL1RR_int; initial 0
- cJun: initial 100
- cJun_P: initial 0
- cJun_dimer: initial 0
- OSM: initial 1000
- OSMR: initial 100
- OSMRR: initial 0
- Jak1: initial 100
- Jak1_P: initial 0
- Stat3_nuc: initial 0
- cFos_mRNA: initial 0
- Stat3_cyt: initial 75
- cFos: initial 0
- p38: initial 100
- p38_P: initial 0
- cFos_P: initial 0
- cFos_cJun: initial 0
- Block: initial 0
- MMP13_mRNA: initial 0
- Integrin: initial 0
- Source: initial 1; fixed
- Sink: initial 1; fixed
- Alk5: initial 500
- Tgfb_A: initial 0
- Tgfb_I: initial 200
- Alk5_dimer: initial 0
- Alk1: initial 300
- Alk1_Alk5: initial 0
- Tgfb_Alk5_dimer: initial 0
- Smad7: initial 0
- Tgfb_Alk5_dimer_Smad7: initial 0
- Tgfb_Alk1_Alk5: initial 0
- Smad2/3: symbol Smad2_3; initial 600
- Smad2/3_P: symbol Smad2_3_P; initial 0
- Smad2/3_P_Smad4: symbol Smad2_3_P_Smad4; initial 0
- Smad4: initial 600
- Runx2_A: initial 0
- Runx2_I: initial 100
- Smad1/5/8: symbol Smad1_5_8; initial 600
- Smad1/5/8_P: symbol Smad1_5_8_P; initial 0
- Smad1/5/8_P_Smad4: symbol Smad1_5_8_P_Smad4; initial 0
- Tgfb_Alk1_Alk5_Smad7: initial 0
- JunB_mRNA: initial 0
- JunB: initial 0
- JunB_cJun: initial 0
- A: initial 100
- Dummy_mRNA: initial 0
- Dummy: initial 0
- A_phos: initial 0

Reactions
1. IL1_degradation: IL1 => Sink
   rate = Cell * k1 * IL1
   with k1 = 0.0134391
2. Jnk_phosphorylation: Jnk + IL1RR.int => Jnk_P + IL1RR.int
   rate = Cell * k1 * Jnk * IL1RR_int
   with k1 = 7.0703e-05
3. Jnk_dephosphorylation: Jnk_P => Jnk
   rate = Cell * k1 * Jnk_P
   with k1 = 0.00117396
4. IL1_receptor_binding: IL1 + IL1R => IL1RR
   rate = Cell * k1 * IL1 * IL1R
   with k1 = 1.56398e-05
5. IL1_receptor_release: IL1RR => IL1 + IL1R
   rate = Cell * k1 * IL1RR
   with k1 = 0.000456021
6. IL1_receptor_internalisation: IL1RR => IL1RR.int
   rate = Cell * k1 * IL1RR
   with k1 = 0.000526143
7. IL1_receptor_externalisation: IL1RR.int => IL1RR
   rate = Cell * k1 * IL1RR_int
   with k1 = 0.000108915
8. cJun_phosphorylation: cJun + Jnk_P => cJun_P + Jnk_P
   rate = Cell * k1 * cJun * Jnk_P
   with k1 = 0.000517838
9. cJun_dephosphorylation: cJun_P => cJun
   rate = Cell * k1 * cJun_P
   with k1 = 0.0101011
10. cJun_dimerisation: 2 cJun_P => cJun_dimer
   rate = Cell * Rate_Law_for_reaction_1_1_1_1(Cell, cJun_P, k)
   with k = 3.46215e-05
11. cJun_dimer_dissociation: cJun_dimer => 2 cJun_P
   rate = Cell * k1 * cJun_dimer
   with k1 = 0.00597931
12. OSM_receptor_binding: OSM + OSMR => OSMRR
   rate = Cell * k1 * OSM * OSMR
   with k1 = 5.65049e-06
13. OSM_receptor_realease: OSMRR => OSM + OSMR
   rate = Cell * k1 * OSMRR
   with k1 = 0.000145815
14. OSM_degradation: OSM => Sink
   rate = Cell * k1 * OSM
   with k1 = 0.00489815
15. Jak1_phosphorylation: Jak1 + OSMRR => Jak1_P + OSMRR
   rate = Cell * k1 * Jak1 * OSMRR
   with k1 = 1.15141e-05
16. Stat3_nuclear_localisation: Stat3_cyt + Jak1_P => Stat3_nuc + Jak1_P
   rate = Cell * k1 * Stat3_cyt * Jak1_P
   with k1 = 0.000254544
17. Jak1_dephosphorylation: Jak1_P => Jak1
   rate = Cell * k1 * Jak1_P
   with k1 = 0.000112793
18. Stat3_cytoplasmic_localisation: Stat3_nuc => Stat3_cyt
   rate = Cell * k1 * Stat3_nuc
   with k1 = 0.00516542
19. cFos_mRNA_degradation: cFos_mRNA => Sink
   rate = Cell * k1 * cFos_mRNA
   with k1 = 0.00192809
20. cFos_transcription: Stat3_nuc => Stat3_nuc + cFos_mRNA
   rate = Cell * k1 * Stat3_nuc
   with k1 = 0.0373275
21. Jak1_dephosphorylation_2: Stat3_nuc + Jak1_P => Jak1 + Stat3_nuc
   rate = Cell * k1 * Stat3_nuc * Jak1_P
   with k1 = 2.52445e-06
22. cFos_translation: cFos_mRNA => cFos_mRNA + cFos
   rate = Cell * k1 * cFos_mRNA
   with k1 = 0.000638263
23. cFos_degradation: cFos => Sink
   rate = Cell * k1 * cFos
   with k1 = 8.93372e-05
24. p38_phosphorylation: p38 + IL1RR.int => p38_P + IL1RR.int
   rate = Cell * k1 * p38 * IL1RR_int
   with k1 = 0.000103442
25. p38_dephosphorylation: p38_P => p38
   rate = Cell * k1 * p38_P
   with k1 = 0.000375499
26. cFos_phosphorylation: p38_P + cFos => p38_P + cFos_P
   rate = Cell * k1 * p38_P * cFos
   with k1 = 1.23346e-05
27. cFos_dephosphorylation: cFos_P => cFos
   rate = Cell * k1 * cFos_P
   with k1 = 0.0248604
28. cFos_cJun_binding: cFos_P + cJun_P => cFos_cJun
   rate = Cell * k1 * cFos_P * cJun_P
   with k1 = 5.17349e-05
29. cFos_cJun_unbinding: cFos_cJun => cFos_P + cJun_P
   rate = Cell * k1 * cFos_cJun
   with k1 = 3.81247e-05
30. cJun_Block_formation: cJun_dimer => cJun_dimer + Block
   rate = Cell * k1 * cJun_dimer
   with k1 = 0.000209119
31. cFos_cJun_Block_formation: cFos_cJun => cFos_cJun + Block
   rate = Cell * k1 * cFos_cJun
   with k1 = 0.00417795
32. Block_degradation: Block => Sink
   rate = Cell * k1 * Block
   with k1 = 1.81712e-05
33. IL1_receptor_externiliastaion: Block + IL1RR.int => Block + IL1R
   rate = Cell * k1 * Block * IL1RR_int
   with k1 = 0.000181358
34. Jnk_dephosphorylation_2: Jnk_P + Block => Jnk + Block
   rate = Cell * k1 * Jnk_P * Block
   with k1 = 0.000351332
35. Block_induced_Stat3_cytoplasmic_localisation: Stat3_nuc + Block => Stat3_cyt + Block
   rate = Cell * k1 * Stat3_nuc * Block
   with k1 = 0.00291324
36. Block_mediated_cFos_dephosphorylation: cFos_P + Block => cFos + Block
   rate = Cell * k1 * cFos_P * Block
   with k1 = 6.57757e-05
37. cJun_MMP13_transcription: cJun_dimer => MMP13_mRNA + cJun_dimer
   rate = Cell * k1 * cJun_dimer
   with k1 = 0.00154276
38. cFos_cJun_MMP13_transcription: cFos_cJun => MMP13_mRNA + cFos_cJun
   rate = Cell * k1 * cFos_cJun
   with k1 = 0.000474983
39. MMP13_mRNA_degradation: MMP13_mRNA => Sink
   rate = Cell * k1 * MMP13_mRNA
   with k1 = 3.4771e-06
40. Integrin_formation: Source => Integrin
   rate = Cell * k1 * Source
   with k1 = 2.26437e-07
41. Integrin_degradation: Integrin => Sink
   rate = Cell * k1 * Integrin
   with k1 = 0.000509024
42. Alk5_formation: Source => Alk5
   rate = Cell * k1 * Source
   with k1 = 2.58842e-06
43. Tgf_activation: Tgfb_I + Integrin => Tgfb_A + Integrin
   rate = Cell * k1 * Tgfb_I * Integrin
   with k1 = 0.0008328
44. Tgf_inactivation: Tgfb_A => Tgfb_I
   rate = Cell * k1 * Tgfb_A
   with k1 = 0.0308993
45. Alk5_dimerisation: 2 Alk5 => Alk5_dimer
   rate = Cell * Rate_Law_for_reaction_1_1_2(Alk5, Cell, k)
   with k = 0.00011916
46. Alk5_dimer_dissociation: Alk5_dimer => 2 Alk5
   rate = Cell * k1 * Alk5_dimer
   with k1 = 0.000742759
47. Alk1_Alk5_binding: Alk1 + Alk5 => Alk1_Alk5
   rate = Cell * k1 * Alk1 * Alk5
   with k1 = 7.6479e-05
48. Alk1_Alk5_unbinding: Alk1_Alk5 => Alk1 + Alk5
   rate = Cell * k1 * Alk1_Alk5
   with k1 = 0.0104896
49. Active_Tgf_Alk5_dimer_binding: Tgfb_A + Alk5_dimer => Tgfb_Alk5_dimer
   rate = Cell * k1 * Tgfb_A * Alk5_dimer
   with k1 = 3.53971e-05
50. Active_Tgf_Alk5_dimer_unbinding: Tgfb_Alk5_dimer => Tgfb_A + Alk5_dimer
   rate = Cell * k1 * Tgfb_Alk5_dimer
   with k1 = 1.1069e-06
51. Active_Tgf_Alk5_dimer_Smad7_binding: Tgfb_Alk5_dimer + Smad7 => Tgfb_Alk5_dimer_Smad7
   rate = Cell * k1 * Tgfb_Alk5_dimer * Smad7
   with k1 = 1.64992e-05
52. Active_Tgf_Alk5_dimer_Smad7_unbinding: Tgfb_Alk5_dimer_Smad7 => Tgfb_Alk5_dimer + Smad7
   rate = Cell * k1 * Tgfb_Alk5_dimer_Smad7
   with k1 = 1.64157e-06
53. Smad7_induced_Alk5_degradation: Tgfb_Alk5_dimer_Smad7 => Tgfb_I
   rate = Cell * k1 * Tgfb_Alk5_dimer_Smad7
   with k1 = 2.06172e-05
54. Active_Tgf_Alk1_Alk5_binding: Tgfb_A + Alk1_Alk5 => Tgfb_Alk1_Alk5
   rate = Cell * k1 * Tgfb_A * Alk1_Alk5
   with k1 = 4.76993e-06
55. Active_Tgf_Alk1_Alk5_unbinding: Tgfb_Alk1_Alk5 => Tgfb_A + Alk1_Alk5
   rate = Cell * k1 * Tgfb_Alk1_Alk5
   with k1 = 1.55514e-06
56. Smad2/3_phosphorylation: Tgfb_Alk5_dimer + Smad2/3 => Tgfb_Alk5_dimer + Smad2/3_P
   rate = Cell * k1 * Tgfb_Alk5_dimer * Smad2_3
   with k1 = 3.12276e-05
57. Phospho_Smad2/3_Smad4_binding: Smad2/3_P + Smad4 => Smad2/3_P_Smad4
   rate = Cell * k1 * Smad2_3_P * Smad4
   with k1 = 5.29927e-05
58. Phospho_Smad2/3_Smad4_unbinding: Smad2/3_P_Smad4 => Smad2/3_P + Smad4
   rate = Cell * k1 * Smad2_3_P_Smad4
   with k1 = 0.0109173
59. Smad2/3_unphosphorylation: Smad2/3_P => Smad2/3
   rate = Cell * k1 * Smad2_3_P
   with k1 = 0.00880227
60. Smad7_formation: Smad2/3_P_Smad4 => Smad2/3_P_Smad4 + Smad7
   rate = Cell * k1 * Smad2_3_P_Smad4
   with k1 = 8.94386e-06
61. Runx2_inactivation: Runx2_A + Smad2/3_P_Smad4 => Runx2_I + Smad2/3_P_Smad4
   rate = Cell * k1 * Runx2_A * Smad2_3_P_Smad4
   with k1 = 0.000717341
62. Alk5_degradation: Alk5 => Sink
   rate = Cell * k1 * Alk5
   with k1 = 3.45415e-07
63. Active_Tgf_Smad1/5/8_binding: Tgfb_Alk1_Alk5 + Smad1/5/8 => Tgfb_Alk1_Alk5 + Smad1/5/8_P
   rate = Cell * k1 * Tgfb_Alk1_Alk5 * Smad1_5_8
   with k1 = 1.69024e-05
64. Smad1/5/8_dephosphrolyation: Smad1/5/8_P => Smad1/5/8
   rate = Cell * k1 * Smad1_5_8_P
   with k1 = 0.000216743
65. Smad7_induced_Smad1/5/8_dephosphrolyation: Smad1/5/8_P + Smad7 => Smad1/5/8 + Smad7
   rate = Cell * k1 * Smad1_5_8_P * Smad7
   with k1 = 0.000376915
66. Smad1/5/8_Smad4_binding: Smad1/5/8_P + Smad4 => Smad1/5/8_P_Smad4
   rate = Cell * k1 * Smad1_5_8_P * Smad4
   with k1 = 4.69808e-05
67. Smad1/5/8_Smad4_unbinding: Smad1/5/8_P_Smad4 => Smad1/5/8_P + Smad4
   rate = Cell * k1 * Smad1_5_8_P_Smad4
   with k1 = 0.0176848
68. Runx2_activation: Runx2_I + Smad1/5/8_P_Smad4 => Runx2_A + Smad1/5/8_P_Smad4
   rate = Cell * k1 * Runx2_I * Smad1_5_8_P_Smad4
   with k1 = 0.00166138
69. Runx2_driven_MMP13_transcription: Runx2_A => MMP13_mRNA + Runx2_A
   rate = Cell * k1 * Runx2_A
   with k1 = 1.592e-06
70. Alk1_formation: Source => Alk1
   rate = Cell * k1 * Source
   with k1 = 4.88038e-06
71. Alk1_degredation: Alk1 => Sink
   rate = Cell * k1 * Alk1
   with k1 = 1.72504e-08
72. Tgf_Alk1_Alk5_Smad7_binding: Tgfb_Alk1_Alk5 + Smad7 => Tgfb_Alk1_Alk5_Smad7
   rate = Cell * k1 * Tgfb_Alk1_Alk5 * Smad7
   with k1 = 0.265037
73. Tgf_Alk1_Alk5_Smad7_unbinding: Tgfb_Alk1_Alk5_Smad7 => Tgfb_Alk1_Alk5 + Smad7
   rate = Cell * k1 * Tgfb_Alk1_Alk5_Smad7
   with k1 = 0.000760035
74. Smad7_induced_Alk1_Alk5_degradation: Tgfb_Alk1_Alk5_Smad7 => Tgfb_I
   rate = Cell * k1 * Tgfb_Alk1_Alk5_Smad7
   with k1 = 9.76558e-06
75. Smad7_degradation: Smad7 => Sink
   rate = Cell * k1 * Smad7
   with k1 = 0.00797289
76. JunB_transcription: Smad2/3_P_Smad4 => Smad2/3_P_Smad4 + JunB_mRNA
   rate = Cell * k1 * Smad2_3_P_Smad4
   with k1 = 1.7054e-05
77. JunB_translation: JunB_mRNA => JunB_mRNA + JunB
   rate = Cell * k1 * JunB_mRNA
   with k1 = 0.000851564
78. JunB_mRNA_degradation: JunB_mRNA => Sink
   rate = Cell * k1 * JunB_mRNA
   with k1 = 1.47909e-05
79. JunB_degradation: JunB => Sink
   rate = Cell * k1 * JunB
   with k1 = 0.00924242
80. Smad1/5/8_P_induced_p38_phosphorylation: p38 + Smad1/5/8_P_Smad4 => p38_P + Smad1/5/8_P_Smad4
   rate = Cell * k1 * p38 * Smad1_5_8_P_Smad4
   with k1 = 1.90077e-05
81. JunB_displacing_cJun_cJun_dimers: JunB + cJun_dimer => cJun_P + JunB_cJun
   rate = Cell * k1 * JunB * cJun_dimer
   with k1 = 1.38216e-06
82. JunB_cJun_binding: JunB + cJun_P => JunB_cJun
   rate = Cell * k1 * JunB * cJun_P
   with k1 = 0.000697187
83. JunB_cJun_unbinding: JunB_cJun => JunB + cJun_P
   rate = Cell * k1 * JunB_cJun
   with k1 = 3.37417e-05
84. JunB_displacing_cFos_cJun_dimers: cFos_cJun + JunB => JunB_cJun + cFos_P
   rate = Cell * k1 * cFos_cJun * JunB
   with k1 = 6.74594e-06
85. A_phosphorylation: Smad2/3_P_Smad4 + A => Smad2/3_P_Smad4 + A_phos
   rate = Cell * k1 * Smad2_3_P_Smad4 * A
   with k1 = 1.41928e-05
86. Dummy_transcription: A_phos => Dummy_mRNA + A_phos
   rate = Cell * k1 * A_phos
   with k1 = 1.46315e-05
87. Dummy_translation: Dummy_mRNA => Dummy
   rate = Cell * k1 * Dummy_mRNA
   with k1 = 1.54253e-05
88. Dummy_induced_degradation: Dummy + MMP13_mRNA => Dummy
   rate = Cell * k1 * Dummy * MMP13_mRNA
   with k1 = 1.07064e-06
89. Dummy_mRNA_degradadtion: Dummy_mRNA => Sink
   rate = Cell * k1 * Dummy_mRNA
   with k1 = 3.86479e-05
90. Dummy_degradadtion: Dummy => Sink
   rate = Cell * k1 * Dummy
   with k1 = 3.22331e-05
91. A_dephosphorylation: A_phos => A
   rate = Cell * k1 * A_phos
   with k1 = 0.000378601

Functions
- Rate_Law_for_reaction_1_1_1_1(Cell, cJun_P, k) = k * cJun_P * Cell * (cJun_P * Cell - 1) * 0.5 / Cell
- Rate_Law_for_reaction_1_1_2(Alk5, Cell, k) = k * Alk5 * Cell * (Alk5 * Cell - 1) * 0.5 / Cell